# alpha-bisabolene synthase
KEGG ortholog K14177
EC: 4.2.3.38

[Reactions catalysed]
trans,trans-Farnesyl diphosphate <=> (E)-alpha-Bisabolene + Diphosphate (R08370)

[Pathways]
Sesquiterpenoid and triterpenoid biosynthesis (map00909)
Metabolic pathways (map01100)
Biosynthesis of secondary metabolites (map01110)

[Functional classification]
Enzymes > 4. Lyases > 4.2  Carbon-oxygen lyases > 4.2.3  Acting on phosphates > 4.2.3.38  alpha-bisabolene synthase

[Cross-references]
GO: 0052681

[References]
Bohlmann J et al. Terpenoid-based defenses in conifers: cDNA cloning, characterization, and functional expression of wound-inducible (E)-alpha-bisabolene synthase from grand fir (Abies grandis). Proc Natl Acad Sci U S A 95:6756-61 (1998) PMID:9618485
